CYP46A1, cytochrome P450, family 46, subfamily A, polypeptide 1 (Homo sapiens)
============================================================

Lipid-related gene in the LIPID MAPS Proteome Database (LMP002143). Gene ID 10858. UniProt Q9Y6A2.

Synonyms: CP46; CYP46
Alternate names: cholesterol 24-hydroxylase; CH24H; cytochrome P450 46A1; cytochrome P450, subfamily 46 (cholesterol 24-hydroxylase)
Map Location: 14q32.1
EC Number: 1.14.13.98
Summary: This gene encodes a member of the cytochrome P450 superfamily of enzymes. The cytochrome P450 proteins are monooxygenases which catalyze many reactions involved in drug metabolism and synthesis of cholesterol, steroids and other lipids. This endoplasmic reticulum protein is expressed in the brain, where it converts cholesterol to 24S-hydroxycholesterol. While cholesterol cannot pass the blood-brain barrier, 24S-hydroxycholesterol can be secreted in the brain into the circulation to be returned to the liver for catabolism. [provided by RefSeq, Jul 2008]
Biophysicochemical Properties: Kinetic parameters: KM=2.2 uM for 24(S)-hydroxycholesterol ;
Catalytic Activity: Cholesterol + NADPH + O(2) = (24S)-24- hydroxycholesterol + NADP(+) + H(2)O.
Cofactor: Name=heme; Xref=ChEBI
Function: Involved in the turnover of cholesterol. It converts cholesterol into 24S-hydroxycholesterol and, to a lesser extent, 25-hydroxycholesterol. Has also activity with xenobiotic compounds, such as clotrimazole. {ECO
Similarity: Belongs to the cytochrome P450 family.
Subcellular Location: Endoplasmic reticulum membrane; Single-pass membrane protein. Microsome membrane; Single-pass membrane protein.
Tissue Specificity: Expressed in brain. The mRNA was broadly distributed with higher levels in gray matter zones and lower levels in regions rich in white matter. Not detected in fetal sample but its expression increases linearly with age.
KEGG pathways: Primary bile acid biosynthesis
Reactome pathways: Synthesis of bile acids and bile salts via 24-hydroxycholesterol
GO function: cholesterol 24-hydroxylase activity (IDA); heme binding (IDA); iron ion binding (IEA); steroid hydroxylase activity (TAS)
GO process: bile acid biosynthetic process (TAS); bile acid metabolic process (TAS); cholesterol catabolic process (IDA); nervous system development (TAS); small molecule metabolic process (TAS); sterol metabolic process (TAS); xenobiotic metabolic process (IDA)
GO component: endoplasmic reticulum (TAS); endoplasmic reticulum membrane (TAS); integral component of membrane (IEA)
Domains: Cytochrome P450; Cytochrome P450, E-class, group I; Cytochrome P450, conserved site